MNXR196499: D-lyxose aldose-ketose-isomerase

Reaction: alpha-D-lyxopyranose = alpha-D-xylulofuranose
Mass and charge balanced.
Compounds:
- alpha-D-lyxopyranose (MNXM1368631; chebi:28543), C5H10O5, charge 0, SMILES O[C@@H]1[C@H](O)[C@@H](O)OC[C@H]1O
- alpha-D-xylulofuranose (MNXM1371293; chebi:188998), C5H10O5, charge 0, SMILES OC[C@]1(O)OC[C@@H](O)[C@@H]1O
EC numbers: 5.3.1.15 (D-lyxose ketol-isomerase)

The same reaction in each source database:
- KEGG R01898 (D-lyxose aldose-ketose-isomerase): D-Xylulose <=> D-Lyxose
- ModelSEED rxn01386 (D-Lyxose aldose-ketose-isomerase; D-Lyxose ketol-isomerase; R01898): D-Lyxulose = D-Lyxose
- ModelSEED rxn15277 (D-Lyxose aldose-ketose-isomerase; D-lyxose aldose-ketose-isomerase; D-lyxose isomerase; D-lyxose ketol-isomerase; R01898): D-Lyxulose = alpha-D-Lyxose
